MNXR199511: reaction in the MetaNetX namespace

Reaction: proatranorin IV (MNXM1377806) + a reduced flavin (MNXM728238) + O2 (MNXM735438) = proatranorin V (MNXM1559580) + an oxidized flavin (MNXM729100) + H2O (WATER)
Not balanced or not checked.
Compounds:
- proatranorin IV (MNXM1377806; chebi:192556), C19H20O8, charge 0, SMILES COC(=O)C1=C(O)C(C)=C(OC(=O)C2=C(O)C(CO)=C(O)C=C2C)C=C1C
- a reduced flavin (MNXM728238; chebi:62787), C12H11N4O2*, charge 0, SMILES [*]N1C2=CC(C)=C(C)C=C2NC2=C1NC(=O)NC2=O
- O2 (MNXM735438; chebi:15379), O2, charge 0, SMILES O=O
- proatranorin V (MNXM1559580; metacycM:CPD-25211), C19H20O9, charge 0, SMILES COC(=O)C1=C(C)C=C(OC(=O)C2=C(O)C(C(O)O)=C(O)C=C2C)C(C)=C1O
- an oxidized flavin (MNXM729100; chebi:60531), C12H8N4O2*, charge -1, SMILES [*]N1C2=CC(C)=C(C)C=C2N=C2C(=O)[N-]C(=O)N=C21
- H2O (WATER; mnx:WATER), H2O, charge 0, SMILES [H]O[H]

The same reaction in each source database:
- MetaCyc RXN-22759: proatranorin IV + dioxygen + a reduced [NADPH-hemoprotein reductase] => proatranorin V + H2O + an oxidized [NADPH-hemoprotein reductase]
